# UraR regulon

Organism: Burkholderia glumae BGR1
Source: RegPrecise 3
Regulator type: Transcription factor
Size: 7 genes in 1 operons
Method: comparative genomics reconstruction; positions are relative to the first gene's start codon

Regulated operons:
- uraR-pbuT-hyuE-COG0726-uraO-allC-allA. Sites: ATTGTTGACAAA at -189 (score 5.2); ATTGTTGACAAT at -47 (score 5.2). Genes: uraR (bglu_1g13090): Predicted transcriptional regulator for pyrimidine utilization, GntR family; pbuT (bglu_1g13100): Xanthine/uracil permease; hyuE (bglu_1g13110): Hydantoin racemase (EC 5.1.99.-); COG0726 (bglu_1g13120): putative polysaccharide deacetylase family protein; uraO (bglu_1g13130): Urate oxidase (EC 1.7.3.3); allC (bglu_1g13140): Allantoicase (EC 3.5.3.4); allA (bglu_1g13150): Ureidoglycolate hydrolase (EC 3.5.3.19).

Biological process: Pyrimidine utilization
Effector: Uracil
Regulator family: GntR/Others
Regulator locus tag: bglu_1g13090
Regulog: UraR - Burkholderia
